RHEA:44044: 11,12-epoxy-(5Z,8Z,14Z)-eicosatrienoate + H2O = 11,12-dihydroxy-(5Z,8Z,14Z)-eicosatrienoate

Participants:
- 11,12-epoxy-(5Z,8Z,14Z)-eicosatrienoate [11,12-EET(1−)]: CHEBI:76625; formula C20H31O3, charge -1; SMILES CCCCC/C=C\CC1OC1C/C=C\C/C=C\CCCC(=O)[O-]
- H2O [water]: CHEBI:15377; formula H2O, charge 0; SMILES O
- 11,12-dihydroxy-(5Z,8Z,14Z)-eicosatrienoate [(5Z,8Z,14Z)-11,12-dihydroxyicosatrienoate]: CHEBI:84031; formula C20H33O4, charge -1; SMILES CCCCC/C=C\CC(O)C(O)C/C=C\C/C=C\CCCC(=O)[O-]
Reaction SMILES (left to right): CCCCC/C=C\CC1OC1C/C=C\C/C=C\CCCC(=O)[O-].[H]O[H]>>CCCCC/C=C\CC(O)C(O)C/C=C\C/C=C\CCCC(=O)[O-]
Status: approved, chemically balanced.
Gene Ontology function: GO:0004301 epoxide hydrolase activity
Cross-references: Reactome R-HSA-9915986.1; KEGG R07109
Specific form of: an epoxide + H2O = an ethanediol (RHEA:19037)
General form of 4 reaction(s):
- (11S,12R)-epoxy-(5Z,8Z,14Z)-eicosatrienoate + H2O = (11R,12R)-dihydroxy-(5Z,8Z,14Z)-eicosatrienoate (RHEA:53980)
- (11S,12R)-epoxy-(5Z,8Z,14Z)-eicosatrienoate + H2O = (11S,12S)-dihydroxy-(5Z,8Z,14Z)-eicosatrienoate (RHEA:53984)
- (11R,12S)-epoxy-(5Z,8Z,14Z)-eicosatrienoate + H2O = (11R,12R)-dihydroxy-(5Z,8Z,14Z)-eicosatrienoate (RHEA:54000)
- (11R,12S)-epoxy-(5Z,8Z,14Z)-eicosatrienoate + H2O = (11S,12S)-dihydroxy-(5Z,8Z,14Z)-eicosatrienoate (RHEA:54004)

Enzymes curated in Swiss-Prot (12 proteins, 7 organisms):
- Caenorhabditis elegans: ceeh-1, Epoxide hydrolase 1 (G5EBI4; physiological direction left-to-right; experimental; PMID:18267101)
- Homo sapiens (Human): EPHX1, Epoxide hydrolase 1 (P07099; physiological direction left-to-right; experimental; PMID:22798687); EPHX2, Bifunctional epoxide hydrolase 2 (P34913; physiological direction left-to-right; experimental; PMID:22798687); EPHX3, Epoxide hydrolase 3 (Q9H6B9; physiological direction left-to-right; experimental; PMID:22798687)
- Mus musculus (Mouse): Ephx2, Bifunctional epoxide hydrolase 2 (P34914; physiological direction left-to-right; by similarity); Ephx3, Epoxide hydrolase 3 (Q3V1F8; physiological direction left-to-right; by similarity); Ephx1, Epoxide hydrolase 1 (Q9D379; physiological direction left-to-right; by similarity)
- Oryctolagus cuniculus (Rabbit): EPHX1, Epoxide hydrolase 1 (P04068; physiological direction left-to-right; by similarity)
- Rattus norvegicus (Rat): Ephx1, Epoxide hydrolase 1 (P07687; physiological direction left-to-right; by similarity); Ephx2, Bifunctional epoxide hydrolase 2 (P80299; physiological direction left-to-right; by similarity)
- Sus scrofa (Pig): EPHX1, Epoxide hydrolase 1 (P79381; physiological direction left-to-right; by similarity)
- Xenopus tropicalis (Western clawed frog) (Silurana tropicalis): ephx3, Epoxide hydrolase 3 (Q0IIS3; physiological direction left-to-right; by similarity)

Literature: PMID:22798687, PMID:18267101
